Relations between molecules in a Homo sapiens pathway from INOH.
Pathway Commons derived these pairs by rule from the database's reactions. Any PMIDs belong to those reactions, and may not test the pair. Where INOH names a whole class, such as kinases, every member is listed, tested or not.

SOCS3 changes the state of CNTFR, CSF2RA, CSF2RB, CXCR1, CXCR2, EPOR, GHR, IL10RA, IL10RB, IL12RB1, IL12RB2, IL13RA1, IL13RA2, IL15RA, IL17RA, IL18R1, IL1R1, IL1R2, IL1RAP, IL3RA, IL4R, IL5RA, IL7R, IL9R, LIFR, MPL, OSMR, PRLR [PMID 15541651]; CSF3R [PMID 7521688, 8977235, 9226159, 9864153, 15541651, 17363902 and 3 more]; IFNAR1, IFNAR2 [PMID 8702790, 9334213, 11100472, 15541651]; IFNGR1, IFNGR2 [PMID 8631301, 14525967, 15541651]; IL2RA, IL2RB, IL2RG [PMID 1545122, 1618313, 1631559, 1940342, 2047859, 2106566 and 19 more]; IL6R, IL6ST [PMID 7510216, 7512451, 8140422, 8626374, 8662795, 15541651]; LEPR [PMID 8548812, 10514492, 15541651].
Found in complexes with one another: CNTFR, CSF2RA, CSF2RB, CSF3R, CXCR1, CXCR2, EPOR, GHR, IFNAR1, IFNAR2, IFNGR1, IFNGR2, IL10RA, IL10RB, IL12RB1, IL12RB2, IL13RA1, IL13RA2, IL15RA, IL17RA, IL18R1, IL1R1, IL1R2, IL1RAP, IL2RA, IL2RB, IL2RG, IL3RA, IL4R, IL5RA, IL6R, IL6ST, IL7R, IL9R, LEPR, LIFR, MPL, OSMR, PRLR, SOCS3 [PMID 2303462, 7527811, 8266078, 8385113, 8943050, 9312047 and 29 more].

Genes (40): CNTFR, CSF2RA, CSF2RB, CSF3R, CXCR1, CXCR2, EPOR, GHR, IFNAR1, IFNAR2, IFNGR1, IFNGR2, IL10RA, IL10RB, IL12RB1, IL12RB2, IL13RA1, IL13RA2, IL15RA, IL17RA, IL18R1, IL1R1, IL1R2, IL1RAP, IL2RA, IL2RB, IL2RG, IL3RA, IL4R, IL5RA, IL6R, IL6ST, IL7R, IL9R, LEPR, LIFR, MPL, OSMR, PRLR, SOCS3

Pathway: Cytokine receptor degradation signaling ( JAK-STAT pathway and regulation pathway Diagram )